EC 2.4.1.1: glycogen phosphorylase (BRENDA) (part 1 of 10)
Reaction: [(1->4)-alpha-D-glucosyl]n + phosphate = [(1->4)-alpha-D-glucosyl]n-1 + alpha-D-glucose 1-phosphate
Class: Transferases > Glycosyltransferases > Hexosyltransferases
Synonyms: 1,4-alpha-glucan phosphorylase, alpha-1,4 glucan phosphorylase, alpha-1,4-glycan phosphorylase, alpha-glucan phosphorylase, alpha-glucan phosphorylase H, alpha-glucan/maltodextrin phosphorylase, alphaGP, amylopectin phosphorylase, amylophosphorylase, CcStP, cyosolic phosphorylase, GlgP, glucan phosphorylase, glucosan phosphorylase, glycogen phosphorylase, glycogen phosphorylase a, glycogen phosphorylase b, glycogen phosphorylase-a, GP, GP b, GPA, GPase, GPase a, GPb, GPBB, GPH, granulose phosphorylase, MalP, maltodextrin phosphorylase, More, muscle glycogen phosphorylase, muscle phosphorylase, muscle phosphorylase a and b, myophosphorylase, PF1535, Phb, PHO, Pho 2, Pho1, phosphorylase a, phosphorylase b, phosphorylase, alpha-glucan, plastidial phosphorylase, polyphosphorylase, potato phosphorylase, RMGPa, rmGPb, SP, starch phosphorylase, starch phosphorylase H, stGP, StP, tGPGG, type L alpha-glucan phosphorylase
KEGG pathways: Biosynthesis of secondary metabolites; Starch and sucrose metabolism
MetaCyc pathways: glycogen degradation I; glycogen degradation II; starch degradation III; starch degradation V; sucrose biosynthesis II
BRENDA pathways: glycogen metabolism; starch degradation

Oluoha, U.; Ugochukwu, E.N. Isolation and kinetic properties of phosphorylase from yellow yam tuber (Dioscorea cayenensis) (1991), Biol. Plant., 33, 249-261.
Organisms: Dioscorea cayenensis
Protein: yellow yam
Natural substrates and products: [(1->4)-alpha-D-glucosyl]n + phosphate -> [(1->4)-alpha-D-glucosyl]n-1 + alpha-D-glucose 1-phosphate (pathway in starch)
Substrates and products: [(1->4)-alpha-D-glucosyl]n + phosphate <=> [(1->4)-alpha-D-glucosyl]n-1 + alpha-D-glucose 1-phosphate (polyglucose primer required)
Metals and ions: Mg2+ (activation)
Activators (+): 5'-AMP (activation)
Inhibitors (-): ADP; ADPglucose; ATP; sulfate
KM: kinetic data
Specific activity: 300 µmol/min/mg (isozyme DC2); 400 µmol/min/mg (isozyme DC1)
Source tissue: tuber
Purification: 2 enzymes, DC1 and 2, starch adsorption, DEAE-Sephadex

Yu, S.; Pedersen, M. One-step purification to homogenity and isoforms of alpha-1,4-glucan phosphorylase of red seaweeds (1991), Plant Physiol. Biochem., 29, 341-347.
Organisms: Dumontia contorta, Gracilaria sordida
Substrates and products: [(1->4)-alpha-D-glucosyl]n + phosphate <=> [(1->4)-alpha-D-glucosyl]n-1 + alpha-D-glucose 1-phosphate [Gracilaria sordida, Dumontia contorta]
Subunits: x * 97400, SDS-PAGE [Gracilaria sordida]
Molecular weight: 97400 Da (x * 97400, SDS-PAGE) [Gracilaria sordida]
Purification: starch-Sepharose column [Gracilaria sordida]

Yu, S.; Pedersen, M. Purification and properties of alpha-1,4-glucan phosphorylase from the read seaweed Gracilaria sordia (Gracilariales) (1991), Physiol. Plant., 81, 149-155.
Organisms: Gracilaria sordida, Gracilaria sordida Harv. W. Nelsen
Substrates and products: [(1->4)-alpha-D-glucosyl]n + phosphate <=> [(1->4)-alpha-D-glucosyl]n-1 + alpha-D-glucose 1-phosphate [Gracilaria sordida, Gracilaria sordida Harv. W. Nelsen]
Inhibitors (-): ADPglucose [Gracilaria sordida]; cyclohexaamylose [Gracilaria sordida]; UDPglucose [Gracilaria sordida]
KM: 0.264 mg/ml, amylopectin, 0.277 mg/ml, glycogen, 0.285 mg/ml, amylose, 0.453 mg/ml, maltodextrin [Gracilaria sordida]
Subunits: x * 97400, SDS-PAGE [Gracilaria sordida]
Molecular weight: 97400 Da (x * 97400, SDS-PAGE) [Gracilaria sordida]
pH optimum: pI: 5.4 [Gracilaria sordida]
Purification: starch-Sepharose, Sephacryl S-300 [Gracilaria sordida]

Oluoha, U. Purification and properties of phosphorylase from white yam tuber (Dioscorea rotundata) (1990), Biol. Plant., 32, 64-76.
Organisms: Dioscorea cayenensis subsp. rotundata
Protein: white yam
Natural substrates and products: [(1->4)-alpha-D-glucosyl]n + phosphate -> [(1->4)-alpha-D-glucosyl]n-1 + alpha-D-glucose 1-phosphate (pathway in starch)
Substrates and products: [(1->4)-alpha-D-glucosyl]n + phosphate <=> [(1->4)-alpha-D-glucosyl]n-1 + alpha-D-glucose 1-phosphate
Activators (+): 5'-AMP (activation)
Inhibitors (-): ADP; ADPglucose; ATP; Ca2+; Mg2+
Specific activity: 0.36 µmol/min/mg
Source tissue: tuber

Van Marrewijk, W.J.A.; Van den Broek, A.T.M.; Beenakkers, A.M.T. Isolation and partial characterization of three forms of glycogen phosphorylase from fat body of Locusta migratoria (1988), Insect Biochem., 18, 37-44.
Organisms: Locusta migratoria
Protein: locust
Substrates and products: [(1->4)-alpha-D-glucosyl]n + phosphate <=> [(1->4)-alpha-D-glucosyl]n-1 + alpha-D-glucose 1-phosphate
Activators (+): 5'-AMP (activation); 5'-AMP (0.01 mM, 1.0 mM or 2 mM, maximal stimulation of isozymes a, ab or b, respectively); IMP (activation of isozyme a and ab, not b)
Inhibitors (-): ADP; ATP; D-glucose; trehalose (weak); UDPglucose (weak inhibition)
Source tissue: fat body
Subunits: dimer (2 * 92500, SDS-PAGE)
Molecular weight: 92500 Da (2 * 92500, SDS-PAGE); 180000-193000 Da (isozymes a, ab, and b, gel filtration)
pH optimum: 6.9-7.2
Purification: isozymes a, ab and b, acid treatment, DEAE-Sephacel, 5'-AMP-Sepharose

Hata, K.; Yokoyama, I.; Suda, M.; Hata, M.; Matsuda, K. Purification and properties of glycogen phosphorylase from the adductor muscle of the scallop, Patinopecten yessoensis (1987), Comp. Biochem. Physiol. B, 87, 747-753.
Organisms: Mizuhopecten yessoensis
Protein: scallop
Substrates and products: alpha-D-glucan + alpha-D-glucose 1-phosphate <=> glycogen + phosphate; glycogen + phosphate <=> alpha-D-glucan + alpha-D-glucose 1-phosphate; [(1->4)-alpha-D-glucosyl]n + phosphate <=> [(1->4)-alpha-D-glucosyl]n-1 + alpha-D-glucose 1-phosphate
Activators (+): 5'-AMP (activation)
Inhibitors (-): ADP; ATP; Cu2+; D-glucose; fructose 6-phosphate; glucose 6-phosphate; Hg2+; sodium dodecylsulfate; UDPglucose
KM: 2.2 mM for alpha-D-glucose 1-phosphate; 3 mM for glycogen
Source tissue: muscle (adductor muscle)
Subunits: dimer (2 * 120000, SDS-PAGE)
Molecular weight: 120000 Da (2 * 120000, SDS-PAGE)
pH optimum: 6.8
Temperature optimum: 30 °C

Vaandrager, S.H.; Van Marrewijk, W.J.A.; Beenakkers, A.M.Th. Kinetic properties of glycogen phosphorylases a, ab and b from flight muscles of the locust, Locusta migratoria (1987), Insect Biochem., 17, 695-700.
Organisms: Locusta migratoria
Substrates and products: glycogen + phosphate <=> alpha-D-glucan + alpha-D-glucose 1-phosphate; [(1->4)-alpha-D-glucosyl]n + phosphate <=> [(1->4)-alpha-D-glucosyl]n-1 + alpha-D-glucose 1-phosphate
Inhibitors (-): ATP
Ki: 0.27 mM for ATP
KM: 0.00003 mM for AMP (phosphorylase a); 0.007 mM for AMP (phosphorylase ab); 0.1 mM for glycogen (phosphorylase b); 0.27 mM for AMP (phosphorylase b); 0.5 mM for glycogen (phosphorylase a and ab); 1.15 mM for phosphate (phosphorylase a); 2.6 mM for phosphate (phosphorylase ab); 20 mM for phosphate (isozyme ab); 20 mM for phosphate (phosphorylase b)
Source tissue: muscle (flight muscle)
pH optimum: 6.9-7.2 (phosphorylases a, ab, b)

Kumar, A. Partial purification and characterization of starch phosphorylase from cabbage (Elephantopus scabar) leaves (1984), Indian J. Plant Physiol., 27, 209-213.
Organisms: Elephantopus scaber
Protein: cabbage
Substrates and products: amylopectin + glucose 1-phosphate <=> amylopectin + phosphate; amylose + glucose 1-phosphate -> amylose + phosphate; glycogen + glucose 1-phosphate <=> glycogen + phosphate; starch + glucose 1-phosphate -> starch + phosphate; [(1->4)-alpha-D-glucosyl]n + phosphate <=> [(1->4)-alpha-D-glucosyl]n-1 + alpha-D-glucose 1-phosphate (no activity with Schardinger dextrin and cellulose)
Inhibitors (-): L-tyrosine (noncompetitive inhibition)
Source tissue: leaf
pH optimum: 6
Temperature optimum: 40 °C
Purification: ammonium sulfate, DEAE-cellulose, partial purification

Kumar, A.; Sanwal, G.G. Starch phosphorylase from tapioca (Manihot utilissima) tuber: isolation and some physico-chemical properties (1984), Indian J. Biochem. Biophys., 21, 241-247.
Organisms: Manihot esculenta
Protein: tapioca
Substrates and products: [(1->4)-alpha-D-glucosyl]n + phosphate <=> [(1->4)-alpha-D-glucosyl]n-1 + alpha-D-glucose 1-phosphate
Cofactors: pyridoxal 5'-phosphate (requirement); pyridoxal 5'-phosphate (2 mol per mol enzyme)
Inhibitors (-): aromatic amino acid; ATP; guanine; guanosine
Source tissue: tuber
Subunits: dimer (2 * 110000, SDS-PAGE)
Molecular weight: 110000 Da (2 * 110000, SDS-PAGE)
Purification: phosphorylase I, starch-adsorption, heat treatment, DEAE-cellulose, Sephadex G-200

Thomas, T.P.; Philip, G. Purification & properties of glycogen phosphorylase a from mantle muscle of the cuttle fish, Sepia pharaonis (1983), Indian J. Biochem. Biophys., 20, 198-202.
Organisms: Sepia pharaonis
Protein: cuttle fish
Substrates and products: [(1->4)-alpha-D-glucosyl]n + phosphate <=> [(1->4)-alpha-D-glucosyl]n-1 + alpha-D-glucose 1-phosphate
Cofactors: pyridoxal 5'-phosphate (requirement)
KM: kinetic mechanism
Source tissue: muscle (mantle muscle)

Mukundan, M.K.; Nair, M.R. Purification and characterization of phosphorylase from muscle of tilapia (Tilapia mosambica) (1977), Fish. Technol., 14, 1-6.
Organisms: Oreochromis mossambicus
Protein: tilapia
Substrates and products: glycogen + glucose 1-phosphate <=> glycogen + phosphate; maltose + alpha-D-glucose 1-phosphate -> maltotriose + phosphate; starch + glucose 1-phosphate <=> starch + phosphate; [(1->4)-alpha-D-glucosyl]n + phosphate <=> [(1->4)-alpha-D-glucosyl]n-1 + alpha-D-glucose 1-phosphate
Inhibitors (-): D-glucose; glucose 6-phosphate
Source tissue: muscle
pH optimum: 6.1
Temperature optimum: 37 °C

Sutton, B.G. Kinetic properties of phosphorylase and 6-phosphofructokinase of Kalanchoe daigremontiana and Atriplex spongiosa (1975), Aust. J. Plant Physiol., 2, 403-411.
Organisms: Atriplex spongiosa, Kalanchoe daigremontiana
Substrates and products: [(1->4)-alpha-D-glucosyl]n + phosphate <=> [(1->4)-alpha-D-glucosyl]n-1 + alpha-D-glucose 1-phosphate [Atriplex spongiosa, Kalanchoe daigremontiana]
Inhibitors (-): D-glucose [Kalanchoe daigremontiana]; not inhibited by glucose [Atriplex spongiosa]; phosphate (1 mM) [Atriplex spongiosa, Kalanchoe daigremontiana]; phosphoenolpyruvate [Kalanchoe daigremontiana]

Chen, G.S.; Segel, I.H. Purification and properties of glycogen phosphorylase from Escherichia coli (1968), Arch. Biochem. Biophys., 127, 175-186.
Organisms: Escherichia coli
Protein: K-12
Substrates and products: glycogen + glucose 1-phosphate <=> glycogen + phosphate; [(1->4)-alpha-D-glucosyl]n + phosphate <=> [(1->4)-alpha-D-glucosyl]n-1 + alpha-D-glucose 1-phosphate (favoured reaction); [(1->4)-alpha-D-glucosyl]n + phosphate <=> [(1->4)-alpha-D-glucosyl]n-1 + alpha-D-glucose 1-phosphate (polyglucose primer required); [(1->4)-alpha-D-glucosyl]n + phosphate <=> [(1->4)-alpha-D-glucosyl]n-1 + alpha-D-glucose 1-phosphate (catalyzes incorporation of glucose into alpha-1,4-glucosidic linkage on exterior chains of primer, glycogen synthesis is preferred)
Cofactors: pyridoxal 5'-phosphate (requirement)
Metals and ions: not activated by Cl-; NaF (activation, maximal at 200 mM)
Activators (+): 5'-AMP (activation); 5'-AMP (in both directions); CNO- (slight activation); not activated by 2'-AMP, 3'-AMP, ADP, adenosine; not activated by ATP, cAMP; Na2SO4 (activation)
Inhibitors (-): ADPglucose (competitive inhibition); Ag+ (strong inhibition); alpha-Amylose; beta-Amylose; Ca2+ (weak); CN-; Cu2+ (1 mM, strong inhibition); D-glucose (non-competitive); Fe2+ (weak inhibition); glucose 1-phosphate (above 2 mM; substrate inhibition); Hg2+ (1 mM, strong inhibition); iodoacetamide (weak); iodoacetate (weak inhibition); K2S2O8; KNO3; not inhibited by Mg2+ and Mn2+; N-ethylmaleimide (weak); p-chloromercuribenzoate (1 mM, 55% inhibition); TDPglucose (competitive inhibition); UDPglucose; Zn2+ (strong inhibition)
Ki: 0.7 mM for ADP-glucose; 1 mM for TDP-glucose; 2 mM for UDP-glucose; 2.5 mM for glucose
KM: 0.46% glycogen, with AMP, 0.67% glycogen, without AMP; 1 mM for Glucose-1-phosphate
Specific activity: 0.118 µmol/min/mg
pH optimum: 6.7-6.9 (glycogen)
pH range: 6-7.5 (approx. half-maximal activity at pH 6.0 and 7.5)
Purification: pH 5.3, protamine sulfate, ammonium sulfate, DEAE-cellulose, Sephadex G-200

Linder, D.; Kurz, G.; Bender, H.; Wallenfels, K. 1,4-alpha-Glucan phosphorylase from Klebsiella pneumoniae purification, subunit structure and amino acid composition (1976), Eur. J. Biochem., 70, 291-303.
Organisms: Klebsiella pneumoniae
Substrates and products: (maltodextrin)n-1 + glucose 1-phosphate <=> (maltodextrin)n + phosphate (glucosylation at 96% the rate of maltoheptaose glucosylation); amylopectin + glucose 1-phosphate <=> amylopectin + phosphate (glucosylation at 23% the rate of maltoheptaose glucosylation); amylopectin + glucose 1-phosphate <=> amylopectin + phosphate (waxy maize amylopectin); amylose + glucose 1-phosphate -> amylose + phosphate (glucosylation at 7% the rate of maltoheptaose glucosylation); glycogen + glucose 1-phosphate <=> glycogen + phosphate (glycogen from: rabbit liver); glycogen + glucose 1-phosphate <=> glycogen + phosphate (glucosylation at 14.4% the rate of maltoheptaose glucosylation); maltoheptaose + glucose 1-phosphate <=> maltooctaose + phosphate; maltotetraose + glucose 1-phosphate <=> maltopentaose + phosphate (glucosylation at 22% the rate of maltoheptaose glucosylation); [(1->4)-alpha-D-glucosyl]n + phosphate <=> [(1->4)-alpha-D-glucosyl]n-1 + alpha-D-glucose 1-phosphate (no activity with pullulan); [(1->4)-alpha-D-glucosyl]n + phosphate <=> [(1->4)-alpha-D-glucosyl]n-1 + alpha-D-glucose 1-phosphate (no activity with dextran)
Cofactors: pyridoxal 5'-phosphate (2 mol per mol enzyme)
Inhibitors (-): not inhibited by AMP
Specific activity: 17.7 µmol/min/mg (maltoheptaose)
Subunits: dimer (2 * 88000, SDS-PAGE); dimer (2 * 90000, low speed sedimentation equilibrium, after treatment with 6 M guanidine-HCl)
Molecular weight: 88000 Da (2 * 88000, SDS-PAGE); 90000 Da (2 * 90000, low speed sedimentation equilibrium, after treatment with 6 M guanidine-HCl); 174000 Da (high speed sedimentation equilibrium)
pH optimum: pI: 5.3; 5.9
pH range: 5.1-7.5 (approx. half-maximal activity at pH 5.1 and 7.5)
pH stability: 5.9-10.5 (30 min stable at 30°C); 11.5 (and above, denaturation)
Thermal stability: phosphate protects against thermal inactivation; 30 °C (30 min stable at pH 5.9-10.5); 43 °C (10 min stable); 55 °C (loss of approx. 90% activity after 10 min in 500 mM potassium phosphate pH 7.3); 63 °C (inactivation within 10 min)
Stability: phosphate protects against thermal inactivation
Storage: 4°C, 3.5 M (NH4)2SO4 in solution of neutral pH-value, several months, no loss of activity
Purification: ammonium sulfate, polyethylenglycol, DEAE-cellulose, CM-Sephadex

Khandelwal, R.L.; Spearman, T.N.; Hamilton, I.R. Purification and properties of glycogen phosphorylase from Streptococcus salivarius (1973), Arch. Biochem. Biophys., 154, 295-305.
Organisms: Streptococcus salivarius
Substrates and products: (dextrin)n-1 + glucose 1-phosphate <=> (dextrin)n + phosphate (best substrate); (dextrin)n-1 + glucose 1-phosphate <=> (dextrin)n + phosphate (corn dextrin); glycogen + glucose 1-phosphate <=> glycogen + phosphate (about half as effective as dextrin); glycogen + glucose 1-phosphate <=> glycogen + phosphate (glycogen from oyster); starch + glucose 1-phosphate -> starch + phosphate (glucosylation at 32% the rate of dextrin glucosylation); [(1->4)-alpha-D-glucosyl]n + phosphate <=> [(1->4)-alpha-D-glucosyl]n-1 + alpha-D-glucose 1-phosphate
Activators (+): 2-mercaptoethanol (activation, 5 mM); cysteine (activation); Mercaptoacetic acid (1 mM, activation, inhibition at 5 mM); p-hydroxymercuribenzoate (slight activation, 0.1-1.0 mM)
Inhibitors (-): Ca2+ (weak); Co2+; Cu2+ (2 mM, 98% inhibition); DTNB (1 mM, weak); Fe2+ (2 mM, 60% inhibition in the presence of 1 mM AMP); Mg2+ (slight); Mn2+; not inhibited by 2-mercaptoethanol; not inhibited by Sr2+; Sn2+; Zn2+ (2 mM, 63% inhibition in the presence of 1 mM AMP)
KM: 20 mg/ml, oyster glycogen, phosphorolysis, 25 mg/ml, endogen glycogen, synthesis, 27 mg/ml, corn dextrin, phosphorolysis, 40 mg/ml, corn dextrin, synthesis; 42 mg/ml, oyster glycogen, synthesis; 3.4 mM for glucose 1-phosphate (glycogen synthesis); 3.4 mM for Glucose-1-phosphate (glycogen synthesis); 20 mM for phosphate (phosphorolysis of oyster glycogen); 25 mM for phosphate (phosphorolysis of corn dextrin)
Specific activity: 0.005 µmol/min/mg
pH optimum: 6
pH range: 5.7-7.2 (approx. half-maximal activity at pH 5.7 and 7.2)
Thermal stability: 37 °C (2 h stable)
Storage: -10°C, 200 mM NaF, 1 month, no loss of activity
Purification: protamine sulfate, ammonium sulfate, DEAE-Sephadex, Sephadex G-200

Robson, R.L.; Morris, J.G. Mobilization of granulose in Clostridium pasteurianum. Purification and properties of granulose phosphorylase (1974), Biochem. J., 144, 513-517.
Organisms: Clostridium pasteurianum
Protein: ATCC 6013
Substrates and products: amylopectin + glucose 1-phosphate <=> amylopectin + phosphate; granulose + glucose 1-phosphate -> granulose + phosphate; [(1->4)-alpha-D-glucosyl]n + phosphate <=> [(1->4)-alpha-D-glucosyl]n-1 + alpha-D-glucose 1-phosphate
Metals and ions: no divalent cations required
Activators (+): 5'-AMP (activation); 5'-AMP (slight activation)
Inhibitors (-): ADPglucose; ADPmannose; ADPribose; ATP (less effective than nucleotide sugars); dTDPglucose; GDPglucose; glucose 1-phosphate (not inhibited); not inhibited by 3-phosphoglycerate; not inhibited by acetate, acetylphosphate, butyrylphosphate, 6-phosphogluconate; not inhibited by fructose 6-phosphate; NADPH (also oxidized form, less effective than nucleotide sugars, not NAD(H)); UDPglucose
Ki: 0.02 mM for ADP-glucose; 0.02 mM for GDP-glucose; 0.06 mM for UDP-glucose; 2.74 mM for NADPH
KM: 0.05 mM for glucose 1-phosphate (glucan synthesis); 0.55 mM for glucose 1-phosphate (glucan synthesis); 2.2 mM for phosphate (phosphorolysis of glucan)
Specific activity: 1.9 µmol/min/mg
Localisation: cytoplasm (loosely bound to native granules of its substrate polyglucan)
pH optimum: 6.4
Storage: 0°C, several days
Purification: partial

Nader, W.; Becker, J.U. 1,4-alpha-Glucan phosphorylase from the slime mold Physarum polycephalum. Purification, physico-chemical and kinetic properties (1979), Eur. J. Biochem., 102, 345-355.
Organisms: Physarum polycephalum, Physarum polycephalum M3c
Protein: M3c [Physarum polycephalum, Physarum polycephalum M3c]
Substrates and products: glycogen + glucose 1-phosphate <=> glycogen + phosphate (glycogen from oyster) [Physarum polycephalum, Physarum polycephalum M3c]; glycogen + glucose 1-phosphate <=> glycogen + phosphate (glycogen from Streptococcus salivarius) [Physarum polycephalum, Physarum polycephalum M3c]; [(1->4)-alpha-D-glucosyl]n + phosphate <=> [(1->4)-alpha-D-glucosyl]n-1 + alpha-D-glucose 1-phosphate [Physarum polycephalum, Physarum polycephalum M3c]
Cofactors: pyridoxal 5'-phosphate (requirement) [Physarum polycephalum]; pyridoxal 5'-phosphate (1 mol/mol subunit) [Physarum polycephalum]
Activators (+): 5'-AMP (activation) [Physarum polycephalum]; 5'-AMP (slight activation) [Physarum polycephalum]
Inhibitors (-): D-glucose (weak) [Physarum polycephalum]; fructose 1-phosphate [Physarum polycephalum]; fructose 6-phosphate [Physarum polycephalum]; GDPglucose (kinetics) [Physarum polycephalum]; glucose 1-phosphate (completely reversible by 5'-AMP; kinetics) [Physarum polycephalum]; glucose 6-phosphate [Physarum polycephalum]
Ki: 0.03 mM for GDP-glucose [Physarum polycephalum]; 0.1 mM for glucose 1-phosphate [Physarum polycephalum]
KM: kinetic data [Physarum polycephalum]; 1.26 mg/ml, glycogen [Physarum polycephalum]
Specific activity: 4.2 µmol/min/mg [Physarum polycephalum]
Source tissue: plasmodium (macroplasmodium) [Physarum polycephalum]
Subunits: dimer (2 * 93000, SDS-PAGE) [Physarum polycephalum]
Molecular weight: 93000 Da (2 * 93000, SDS-PAGE) [Physarum polycephalum]; 172000 Da (gel filtration) [Physarum polycephalum]
pH optimum: 6-7.5 (broad) [Physarum polycephalum]
pH range: 5.4-8.2 (approx. half-maximal activity at pH 5.4 and pH 8.2) [Physarum polycephalum]
Storage: 6°C, 3 months [Physarum polycephalum]; bovine serum albumin prevents surface inactivation during storage [Physarum polycephalum]
Purification: Streptomycin, ammonium sulfate, DEAE-cellulose, aminobutyl-Sepharose, hydroxyapatite [Physarum polycephalum]

Sambandam, T.; Gunasekaran, M. Purification and properties of phosphorylase from Phymatotrichum omnivorum (1987), Arch. Biochem. Biophys., 254, 579-585.
Organisms: Phymatotrichopsis omnivora, Phymatotrichopsis omnivora Shear Dugg
Substrates and products: (dextrin)n-1 + glucose 1-phosphate <=> (dextrin)n + phosphate (corn dextrin, phosphorolysis at 85% the rate of glycogen phosphorolysis) [Phymatotrichopsis omnivora, Phymatotrichopsis omnivora Shear Dugg]; glycogen + glucose 1-phosphate -> glycogen + phosphate (best substrate) [Phymatotrichopsis omnivora, Phymatotrichopsis omnivora Shear Dugg]; starch + glucose 1-phosphate <=> starch + phosphate (phosphorolysis at 31% the rate of glycogen phosphorolysis) [Phymatotrichopsis omnivora, Phymatotrichopsis omnivora Shear Dugg]; [(1->4)-alpha-D-glucosyl]n + phosphate <=> [(1->4)-alpha-D-glucosyl]n-1 + alpha-D-glucose 1-phosphate [Phymatotrichopsis omnivora, Phymatotrichopsis omnivora Shear Dugg]
Metals and ions: Ca2+ (stimulates at 10 mM, inhibits at 1 mM) [Phymatotrichopsis omnivora]; Fe2+ (stimulates at 1 mM, inhibits at 10 mM) [Phymatotrichopsis omnivora]
Inhibitors (-): 2,2'-dipyridyl [Phymatotrichopsis omnivora]; ADP [Phymatotrichopsis omnivora]; ATP [Phymatotrichopsis omnivora]; Ba2+ [Phymatotrichopsis omnivora]; Ca2+ (1 mM, stimulation at 10 mM) [Phymatotrichopsis omnivora]; Co2+ (1 mM, no inhibition at 10 mM) [Phymatotrichopsis omnivora]; Cu2+ (10 mM, complete inhibition) [Phymatotrichopsis omnivora]; cysteine (1 mM, 86% inhibition) [Phymatotrichopsis omnivora]; diethyldithiocarbamate (1 mM, 94% inhibition) [Phymatotrichopsis omnivora]; dithiothreitol (1 mM, 56% inhibition) [Phymatotrichopsis omnivora]; EDTA (1 mM, 61% inhibition) [Phymatotrichopsis omnivora]; EGTA (i.e. ethylene glycol bis(beta-aminoethylether)-N,N'-tetraacetic acid, 1 mM, 53% inhibition) [Phymatotrichopsis omnivora]; Fe2+ (10 mM, stimulation at 1 mM) [Phymatotrichopsis omnivora]; glutathione [Phymatotrichopsis omnivora]; iodoacetate (weak inhibition) [Phymatotrichopsis omnivora]; Mn2+ [Phymatotrichopsis omnivora]; Zn2+ (strong inhibition) [Phymatotrichopsis omnivora]
KM: 0.36 mg/ml, glycogen [Phymatotrichopsis omnivora]
Specific activity: 222 µmol/min/mg [Phymatotrichopsis omnivora]
Localisation: cytoplasm [Phymatotrichopsis omnivora]
Source tissue: mycelium [Phymatotrichopsis omnivora]
Subunits: x * 145000, SDS-PAGE [Phymatotrichopsis omnivora]
Molecular weight: 119000 Da (gel filtration) [Phymatotrichopsis omnivora]; 145000 Da (x * 145000, SDS-PAGE) [Phymatotrichopsis omnivora]
pH optimum: 7 [Phymatotrichopsis omnivora]
pH range: 5.6-8 (approx. half-maximal activity at pH 5.6 and approx. 65% of maximal activity at pH 8, citrate/phosphate-buffer) [Phymatotrichopsis omnivora]; 6-8.6 (approx. 70% of maximal activity at pH 6 and about half-maximal activity at pH 8.6, Tris-buffer) [Phymatotrichopsis omnivora]
pH stability: 4-9 (stable) [Phymatotrichopsis omnivora]
Thermal stability: 30 °C (15 min, slight stimulation) [Phymatotrichopsis omnivora]; 40 °C (15 min, 16% loss of activity) [Phymatotrichopsis omnivora]; 70 °C (15 min, complete inactivation) [Phymatotrichopsis omnivora]
Storage: 4°C, 30 days, 20% loss of activity [Phymatotrichopsis omnivora]
Purification: ammonium sulfate, Sephacryl S-200, DEAE-cellulose [Phymatotrichopsis omnivora]

Cuppoletti, J.; Segel, I.H. Glycogen phosphorylase from Neurospora crassa: purification of a high-specific-activity, non-phosphorylated form (1979), J. Bacteriol., 139, 411-417.
Organisms: Neurospora crassa
Protein: wild-type strain CM
Natural substrates and products: [(1->4)-alpha-D-glucosyl]n + phosphate -> [(1->4)-alpha-D-glucosyl]n-1 + alpha-D-glucose 1-phosphate (glycogen metabolism)
Substrates and products: glycogen + glucose 1-phosphate <=> glycogen + phosphate (glycogen from shell fish); [(1->4)-alpha-D-glucosyl]n + phosphate <=> [(1->4)-alpha-D-glucosyl]n-1 + alpha-D-glucose 1-phosphate
Cofactors: pyridoxal 5'-phosphate (requirement)
Activators (+): not activated by 5'-AMP
Inhibitors (-): Mg-ATP (reversible by AMP); Polyethyleneglycol
Specific activity: 65 µmol/min/mg
Source tissue: mycelium
Subunits: dimer (SDS-PAGE)
Molecular weight: 180000 Da (gel filtration or PAGE)
Stability: 5'-AMP stabilizes dilute enzyme solutions in media of high ionic strength, e.g. 50 mM ammonium sulfate or MgCl2
Purification: polyethylene glycol 6000, ammonium sulfate, gel filtration

Thomas, D.A.; Wright, B.E. Glycogen phosphorylase in Dictyostelium discoideum. I. Purification and properties of the enzyme (1976), J. Biol. Chem., 254, 1253-1257.
Organisms: Dictyostelium discoideum
Protein: slime mould, strain NC-4
Substrates and products: glycogen + glucose 1-phosphate <=> glycogen + phosphate (glycogen from: oyster); [(1->4)-alpha-D-glucosyl]n + phosphate <=> [(1->4)-alpha-D-glucosyl]n-1 + alpha-D-glucose 1-phosphate
Activators (+): not activated by ATP, cAMP; not activated by ATP-regenerating systems
Inhibitors (-): ADPglucose (competitive inhibition); GDPglucose (0.05 mM, 50% inhibition, competitive inhibition of phosphorolysis); glucose 1-phosphate (kinetics); UDPglucose (kinetics)
Ki: 0.1 mM for glucose 1-phosphate
KM: 5 mg/ml, oyster glycogen; 3.6 mM for phosphate
Specific activity: 7.14 µmol/min/mg
Subunits: dimer (2 * 95000)
Molecular weight: 95000 Da (2 * 95000)
Storage: glycerol stabilizes purified enzyme during storage
Purification: Streptomycin sulfate, ammonium sulfate, heat, DEAE-cellulose, Sepharose 2B, preparative gel electrophoresis

Schultz, J.C.; Ankel, H. Glycogen-bound phosphorylase in Cryptococcus laurentii (1970), Biochim. Biophys. Acta, 215, 39-51.
Organisms: Papiliotrema laurentii
Protein: var. flavescens
Substrates and products: (dextrin)n-1 + glucose 1-phosphate <=> (dextrin)n + phosphate; glycogen + glucose 1-phosphate <=> glycogen + phosphate (glycogen from oyster); glycogen + glucose 1-phosphate <=> glycogen + phosphate (endogenous glycogen); glycogen + glucose 1-phosphate <=> glycogen + phosphate (glycogen from: rabbit liver); starch + glucose 1-phosphate <=> starch + phosphate (poor substrate); starch + glucose 1-phosphate <=> starch + phosphate (soluble starch); [(1->4)-alpha-D-glucosyl]n + phosphate <=> [(1->4)-alpha-D-glucosyl]n-1 + alpha-D-glucose 1-phosphate
Metals and ions: Ca2+ (stimulates); Co2+ (activation); Mg2+ (activation); Mn2+ (activation); not activated by Na+; Ni2+ (activation)
Activators (+): not activated by AMP
Inhibitors (-): ADP; ADPglucose (reversible by Mg2+); AMP (reversible by Mg2+; weak); Cu2+; glucose 6-phosphate; Mercuriacetate; not inhibited by 1,10-phenanthroline; p-hydroxymercuribenzoate (2 mM, 96% inhibition); UDPglucose (reversible by Mg2+)
KM: 0.65 mg/ml, glycogen; 0.4 mM for glucose 1-phosphate (in the presence of Mg2+); 1 mM for glucose 1-phosphate; 1.5 mM for phosphate
Localisation: cytoplasm (loosely bound to native granules of its substrate polyglucan)
pH optimum: 6
pH range: 5.2-7.2 (approx. half-maximal activity at pH 5.2 and 7.2)

Madsen, N. The inhibition of glycogen phosphorylase by uridine diphosphate glucose (1961), Biochem. Biophys. Res. Commun., 6, 310-313.
Organisms: Agrobacterium tumefaciens, Oryctolagus cuniculus
Substrates and products: glycogen + glucose 1-phosphate <=> glycogen + phosphate [Oryctolagus cuniculus, Agrobacterium tumefaciens]; [(1->4)-alpha-D-glucosyl]n + phosphate <=> [(1->4)-alpha-D-glucosyl]n-1 + alpha-D-glucose 1-phosphate [Oryctolagus cuniculus, Agrobacterium tumefaciens]
Cofactors: pyridoxal 5'-phosphate (requirement) [Oryctolagus cuniculus, Agrobacterium tumefaciens]
Inhibitors (-): UDP (at high glucose 1-phosphate concentration, glycogen synthesis, not phosphorolysis) [Oryctolagus cuniculus]; UDPglucose (competitive to glucose 1-phosphate, non-competitive to phosphate) [Agrobacterium tumefaciens, Oryctolagus cuniculus]
Ki: 0.67 mM for UDPglucose [Agrobacterium tumefaciens]; 0.92 mM for UDPglucose [Oryctolagus cuniculus]
KM: 1.6 mM for glucose 1-phosphate [Agrobacterium tumefaciens]; 1.7 mM for glucose 1-phosphate (phosphorylase a) [Oryctolagus cuniculus]
Source tissue: liver [Oryctolagus cuniculus]
Purification: partial [Agrobacterium tumefaciens]

Cloutier, M.J.; Rutherford, C.L. Glycogen phosphorylase in Dictyostelium. Developmental regulation of two forms and their physical and kinetic properties (1987), J. Biol. Chem., 262, 9486-9493.
Organisms: Dictyostelium discoideum
Protein: slime mould, strain Ax3
Natural substrates and products: [(1->4)-alpha-D-glucosyl]n + phosphate -> [(1->4)-alpha-D-glucosyl]n-1 + alpha-D-glucose 1-phosphate (key step in cellular differentiation of Dictyostelium discoideum)
Substrates and products: glycogen + glucose 1-phosphate -> glycogen + phosphate (rabbit liver glycogen); [(1->4)-alpha-D-glucosyl]n + phosphate <=> [(1->4)-alpha-D-glucosyl]n-1 + alpha-D-glucose 1-phosphate
Activators (+): 5'-AMP (activation); 5'-AMP (half-maximal activation of isoenzyme b at approx. 0.7 mM, isozyme a is not activated)
Inhibitors (-): AMP (isozyme a; weak); high salt concentration; KCl (80 mM, 50% loss of activity, 200 mM, 90% loss of activity)
KM: 2.7 mg/ml, glycogen, isozyme a; 4.2 mg/ml, glycogen, isozyme b; 1.2 mM for phosphate (isoenzyme A); 1.5 mM for phosphate (isoenzyme b, in the presence of 3 mM 5'-AMP); 55 mM for phosphate (isoenzyme b, in the absence of 5'-AMP)
Specific activity: 3.3 µmol/min/mg (isozyme B); 4.3 µmol/min/mg (isozyme A)
Localisation: cytoplasm
Subunits: dimer (SDS-PAGE)
pH optimum: 6.6 (isozyme a, 2-(N-morpholino)ethanesulfonic acid preferred to imidazole buffer)
pH range: 5.8-7.6 (approx. half-maximal activity at pH 5.8 and 7.6, b-isozyme); 5.8-7.2 (approx. half-maximal activity at pH 5.8 and 7.2, a-isozyme)
Temperature optimum: 26 °C
Temperature range: 18-35 °C (approx. half-maximal activity at 18°C and 35°C)
Thermal stability: 42 °C (inactivation above); 50 °C (inactivation within 5 min, isozyme b)
Stability: freeze-thawing inactivates; Streptomycin sulfate or ammonium sulfate precipitation inactivates b-, not a-isozyme
Storage: 7°C, isozyme b, inactivation within 48 h, isozyme a: at least 48 h, in crude extract
Purification: isozymes a, streptomycin sulfate, ammonium sulfate, 50°C, DE52-cellulose, aminobutyl-agarose, Sephacryl S-300, isoenzyme b, DE52-cellulose, 5'-AMP-Sepharose

Foda, M.S.; Phaff, H.J. Properties and kinetics of glucan phosphorylase of the amylose-forming yeast Cryptococcus laurentii (1978), Z. Allg. Mikrobiol., 18, 95-106.
Organisms: Papiliotrema laurentii
Protein: syn. Rhodotorula peneaus, strain 48-23A
Substrates and products: glycogen + glucose 1-phosphate <=> glycogen + phosphate; [(1->4)-alpha-D-glucosyl]n + phosphate <=> [(1->4)-alpha-D-glucosyl]n-1 + alpha-D-glucose 1-phosphate
Inhibitors (-): Cl- (weak inhibition); NaNO3 (strong inhibition); sulfate (weak)
KM: 16 mM for glucose 1-phosphate
Specific activity: 1.76 µmol/min/mg
pH optimum: 5.9-6.2
pH range: 5.2-7.5 (approx. 70% of maximal activity at pH 5.2 and approx. half-maximal activity at pH 7.5)
Thermal stability: 36 °C (20% loss of activity within 5 min); 43 °C (and above, inactivation within 5 min); 45 °C (complete loss of activity after 5 min)
Purification: partial purification